MNXR159734: Formation of Myelin Sheath

Reaction: Myelin Sheath (MNXM1093403) = Phosphatidylinositol (homo sapiens) (MNXM1104079) + Phosphatidylserine (homo sapiens) (MNXM1108034) + phosphatidylethanolamine (MNXM115) + Sphingomyelin (homo sapiens) (MNXM5930) + cholesterol (MNXM726122) + phosphatidylcholine(1+) (MNXM726687) + Sulfatide galactocerebroside (homo sapiens) (MNXM7789)
Not balanced or not checked.
Compounds:
- Myelin Sheath (MNXM1093403; biggM:myelin_hs)
- Phosphatidylinositol (homo sapiens) (MNXM1104079; biggM:pail_hs), C11H16O13P*2, charge -1, SMILES [*]C(=O)OC[C@H](COP(=O)([O-])O[C@@H]1[C@H](O)[C@H](O)[C@@H](O)[C@H](O)[C@H]1O)OC([*])=O
- Phosphatidylserine (homo sapiens) (MNXM1108034; biggM:ps_hs), C8H11NO10P*2, charge -1, SMILES [*]C(=O)OCC(COP(=O)([O-])OC[C@H](N)C(=O)O)OC([*])=O
- phosphatidylethanolamine (MNXM115; chebi:16038), C7H12NO8P*2, charge 0, SMILES [*]C(=O)OCC(COP(=O)(O)OCCN)OC([*])=O
- Sphingomyelin (homo sapiens) (MNXM5930; biggM:sphmyln_hs), C28H60N3O6P, charge 2, SMILES CCCCCCCCCCCCC/C=C/[C@@H](O)[C@H](COP(=O)(O)OCC[N+](C)(C)C)NC(=O)C[N+](C)(C)C
- cholesterol (MNXM726122; chebi:16113), C27H46O, charge 0, SMILES CC(C)CCC[C@@H](C)[C@H]1CC[C@H]2[C@@H]3CC=C4C[C@@H](O)CC[C@]4(C)[C@H]3CC[C@]12C
- phosphatidylcholine(1+) (MNXM726687; chebi:49183), C10H19NO8P*2, charge 1, SMILES [*]C(=O)OCC(COP(=O)(O)OCC[N+](C)(C)C)OC([*])=O
- Sulfatide galactocerebroside (homo sapiens) (MNXM7789; biggM:sgalside_hs)

The same reaction in each source database:
- BiGG MYELIN_HSSYN (Formation of Myelin Sheath): Myelin Sheath = Chsterol c + Phosphatidylinositol (homo sapiens) + Phosphatidylcholine (homo sapiens) + Phosphatidylethanolamine (homo sapiens) + Phosphatidylserine (homo sapiens) + Sulfatide galactocerebroside (homo sapiens) + Sphingomyelin (homo sapiens)
